7 reactions in ModelSEED biochemistry, ordered through shared intermediates.

1. rxn43534 | unnamed reaction | 2 O2 + 2 Reduced flavin + 3,4,15-triacetoxyscirpenol <=> 2 H2O + 2 H+ + 2 Flavin + 7,8-dihydroxy-3,4,15-triacetoxyscirpenol
2. rxn46005 | unnamed reaction | 7,8-dihydroxy-3,4,15-triacetoxyscirpenol <=> 2 H+ + 3,4,15-triacetyl-nivalenol
3. rxn40513 | 3,4,15-triacetylnivalenol 3-esterase | H2O + 3,4,15-triacetyl-nivalenol <=> Acetate + H+ + 4,15-diacetylnivalenol | EC 3.1.1.-
4. rxn47386 | 4,15-diacetylnivalenol 15-esterase | H2O + 4,15-diacetylnivalenol <=> Acetate + H+ + 4-acetylnivalenol
5. rxn45136 | unnamed reaction | 4-acetylnivalenol <=> nivalenol
6. rxn43651 | 3,15-acetyldeoxynivalenol 4-hydroxylase | O2 + Reduced flavin + 3,15-acetyl-deoxynivalenol <=> H2O + H+ + Flavin + 3,15-diacetyl-nivalenol
7. rxn42845 | 3,15-diacetylnivalenol acetyltransferase | Acetyl-CoA + 3,15-diacetyl-nivalenol <=> CoA + 3,4,15-triacetyl-nivalenol

Name of this MetaCyc pathway: nivalenol biosynthesis
Classes: Sesquiterpenoid Biosynthesis; Terpenoid Biosynthesis; Secondary Metabolite Biosynthesis
Contained in: superpathway of trichothecene biosynthesis